Pentose phosphate pathway in Lactobacillus johnsonii (strain CNCM I-12250 / La1 / NCC 533)

Class: Carbohydrate degradation

Sub-pathway: D-ribose 5-phosphate from D-ribulose 5-phosphate (non-oxidative stage)
Step 1 of 1: Ribose-5-phosphate isomerase A, gene rpiA (LJ_0798), UniProt Q74KF3, EC 5.3.1.6
  aldehydo-D-ribose 5-phosphate = D-ribulose 5-phosphate [RHEA:14657]
  Function: Catalyzes the reversible conversion of ribose-5-phosphate to ribulose 5-phosphate.
  Evidence for the pathway: by sequence model
